KLF4: pathway-derived functional interactions
Reactome functional interaction network. Organism: Homo sapiens.

- KLF4 acts on and is inhibited (-) by [activation, inhibition] CRHR2, UCN.
- KLF4 inhibits (-) [inhibition] EP300.
- KLF4 is functionally linked, without direction, to [same complex, same reaction, shared input] CTNNB1, TCF7L2.
- KLF4 is functionally linked, without direction, to [same complex, shared input] FOXP1, NANOG, PBX1, POU5F1, SMAD2, SMAD4, SOX2.
- KLF4 is functionally linked, without direction, to [same reaction] EGR2, EPAS1, ZIC3.